Category: MYELODYSPLASTIC SYNDROME
Organism: Homo sapiens
Source: DisGeNet, disease

Members (40):
1. ARHGAP26, ASXL1, ATRX, BMI1, CALR, CBL, CDKN2B, CEBPA, CFLAR, CSF1R, CSF3R, CTNNA1, CUX1, DAPK1, DLK1, EPO, EZH2, GATA2, HFE, KRAS, LYL1, MECOM, MPL, MYC, PLCB1, PTPN11, RUNX1, SAMD9, SBDS, SETBP1, SF3B1, SH2B3, SMPD3, SPHK1, SRSF2, STAG2, TET2, TP53, U2AF1, ZRSR2